Organism: Homo sapiens
Source: Ramilowski_location, functional category of intercellular communication

Members (40):
1. AMOT, CLDN10, CLDN11, CLDN12, CLDN14, CLDN15, CLDN16, CLDN17, CLDN18, CLDN19, CLDN20, CLDN5, CLDN7, CLDN8, CLDN9, CLMP, CRB3, CXADR, EPCAM, F11R, MAGI1, MAGI3, MARVELD3, MPDZ, MPP7, NHS, NPHP1, NPHP4, OCLN, PALS1, PARD3, PARD3B, PARD6A, PATJ, PLXDC1, POPDC1, RAB13, RPGRIP1L, TGFBR1, TJP1

Category: tight junction